Dynamic Simulations on the Arachidonic Acid Metabolic Network
Dynamic Simulations on the Arachidonic Acid Metabolic Network. Kun Yang, et al. PLoS Comput Biol. 2007 Mar;3(3):e55. PMC1829479, F1

AA is metabolized through three main pathways: the 5-LOX pathway (red line), the 15-LOX pathway (blue line), and the COX-2 pathway (green line). PGE2, LTA4, and LTB4 are the major inflammatory mediators produced in the COX-2 and 5-LOX pathways. A total of 24 feedback loops, which are involved in the network, make important contributions to the regulation of inflammatory mediators.

Possible Homo sapiens genes, matched automatically to the figure's text: PLA2G2E, PLA2G2A, PLA2G2D, PLA2G4C, GPX4, PLA2G1B, PLA2G5, PLA2G2F, PLA2G12A, PLA2G12B, ALOX5, PLA2G4D, PLA2G3, PLA2G4A, PLA2G10, PLA2G6, PLA2G7, PLA2G2C
